Organism: Homo sapiens
Assembly: Heterodimer

Components:
HGS (Hepatocyte growth factor-regulated tyrosine kinase substrate, UniProt O14964), 1 copy
STAM (Signal transducing adapter molecule 1, UniProt Q92783), 1 copy

Reactome: R-HSA-917726
PDB structures: 3f1i
Evidence: physical interaction evidence used in manual assertion (ECO:0000353); intact:EBI-15763658
References: PMID 19278655

Complex: ESCRT-0 complex, STAM variant
Complex Portal accession: CPX-2825

The ESCRT machinery, consisting of ESCRT-0 (this complex), -I, -II (CPX-2506), -III (CPX-329) and -IV (VPS4A/B complex, CPX-338) has been implicated in membrane scission steps, transforming a single, continuous bilayer into two distinct bilayers, either from within the neck of a vesicle budding away from the cytoplasm or from within a membrane tubule, while segregating cargo throughout the process. Membrane fission processes include: a) the sorting of multivesicular bodies (MVB) in the endocytic pathway; cargoes destined for inclusion into the MVB pathway are covalently modified with ubiquitin, recognized by ubiquitin-binding domains in the early ESCRTs (ESCRT-0, -I, and -II) and sequestered into endosomal microdomains that bud into the endosome as intralumenal vesicles aided by ESCRT-III, b) downregulation of cell-surface receptors, c) repair of plasma membrane wounds, d) abscission of the cellular bridge during cytokineses, d) nuclear envelope sealing by annular fusion and e) budding of virions (especially HIV-1) from the plasma membrane. The ESCRT machinery seems to play an indirect role in the proper functioning of cellular polarity and migration, the miRNA machinery and gene expression regulation. ESCRT-0 binds to and clusters ubiquitinated cargo for delivery into MVBs, and recruits clathrin, ubiquitin ligases, and deubiquitinating enzymes. ESCRT-0 recruits ESCRT-I which engages ESCRT-II to nucleate ESCRT-III polymerization. VPS4A/B complex, also known as ESCRT-IV, disassembles ESCRT-III to recycle its subunits. The ESCRT-III complex facilitates changes in membrane architecture by oligomerizing to form spiral, filament-like tubules, accumulation of which is associated with membrane constriction and fission. Disassembly of ESCRT-III by VPS4A/B may be a required step for fission.

Gene Ontology: ESCRT-0 complex (GO:0033565); membrane fission (GO:0090148); protein transport to vacuole involved in ubiquitin-dependent protein catabolic process via the multivesicular body sorting pathway (GO:0043328); multivesicular body assembly (GO:0036258)